Reaction: 1,2-Diacyl-sn-glycerol(20:5(5Z,8Z,11Z,14Z,17Z)/16:0) + Digalactosyl-diacylglycerol(20:5(5Z,8Z,11Z,14Z,17Z)/16:2(9Z,12Z)) = 1,2-Diacyl-3-O-galactosyl-sn-glycerol(20:5(5Z,8Z,11Z,14Z,17Z)/16:0) + 1,2-Diacyl-3-O-galactosyl-sn-glycerol(20:5(5Z,8Z,11Z,14Z,17Z)/16:2(9Z,12Z))
Not balanced or not checked.
Compounds:
- 1,2-Diacyl-sn-glycerol(20:5(5Z,8Z,11Z,14Z,17Z)/16:0) (MNXM1091563; biggM:12dgr205n3160)
- Digalactosyl-diacylglycerol(20:5(5Z,8Z,11Z,14Z,17Z)/16:2(9Z,12Z)) (MNXM1092846; biggM:dgdg205n3162n4)
- 1,2-Diacyl-3-O-galactosyl-sn-glycerol(20:5(5Z,8Z,11Z,14Z,17Z)/16:0) (MNXM1093377; biggM:mgdg205n3160)
- 1,2-Diacyl-3-O-galactosyl-sn-glycerol(20:5(5Z,8Z,11Z,14Z,17Z)/16:2(9Z,12Z)) (MNXM1093379; biggM:mgdg205n3162n4)

The same reaction in each source database:
- BiGG: 1,2-Diacyl-sn-glycerol(20:5(5Z,8Z,11Z,14Z,17Z)/16:0) + Digalactosyl-diacylglycerol(20:5(5Z,8Z,11Z,14Z,17Z)/16:2(9Z,12Z)) = 1,2-Diacyl-3-O-galactosyl-sn-glycerol(20:5(5Z,8Z,11Z,14Z,17Z)/16:0) + 1,2-Diacyl-3-O-galactosyl-sn-glycerol(20:5(5Z,8Z,11Z,14Z,17Z)/16:2(9Z,12Z))

Names: Galactolipid galactosyltransferase(20:5(5Z,8Z,11Z,14Z,17Z)/16:2(9Z,12Z))

Source identifiers: BiGG GGGT_EPA_HDDE_7_h
MetaNetX MNXR157586
